OR51F1 (olfactory receptor, family 51, subfamily F, member 1)
Signalling relations curated in SPIKE. Organism: Homo sapiens.

- Member of: Olfactory receptors-F51 (family)